Automatic matches of the figure's words to Homo sapiens gene names (unchecked): ISG15, GPX4, NLRP3, CGAS, OPTN

Caption: Schematic representation of the interaction between the cGAS-STING pathway and inflammation, oxidative stress, and autophagy in depression. Mitochondrial DNA can be recognized by the cGAS-STING signaling pathway, leading to the induction of pro-inflammatory cytokines (including TNF-α, IL-1β, and IL-6) and IFN production through the TBK1-IRF3/NF-κB/NLRP3 pathway. Moreover, the activated STING translocates to ERGIC through its interaction with SEC24C. The ERGIC then serves as a membrane source for LC3 lipidation, promoting the formation of autophagosomes. TBK1 can also lead to the ubiquitination of OPTN, which is another key autophagy-related protein. Additionally, mitochondrial dysfunction triggers lipid peroxidation and oxidative stress, which can inactivate STING by promoting carbonylation at C88. Notably, GPX4 serves as a critical link between the cGAS-STING axis and oxidative stress. Specifically, the activation of GPX4 mitigates oxidative stress, ensuring that activated STING is successfully translocated to the Golgi apparatus for subsequent action. Conversely, the activation of the cGAS-STING-IFN axis enhances oxidative stress and inhibits GPX4 activity through the expression of ISG15. Furthermore, ROS inhibits STING dimerization by oxidizing cysteine 147 on the STING protein. Thus, redox modification of STING represents a significant regulatory mechanism influencing STING activity. Mitophagy, on the other hand, reduces intracellular mtDNA levels by removing damaged mitochondria, ultimately inhibiting cGAS-STING signaling activity. Given its ability to regulate IFN, inflammation, oxidative stress, and autophagy, the cGAS-STING pathway presents a promising target for alleviating depressive symptoms
Paper: Targeting the cGAS-STING Pathway: Modulating Inflammation, Oxidative Stress, and Autophagy for Novel Depression Therapies. Wen Ma, et al. Curr Neuropharmacol. 2025 Jul 11;24(4). PMC13270048, F2
Pathway figure: Interaction between the cGAS-STING pathway and inflammation, oxidative stress, and autophagy in depression
